Kinetic measurements of one enzymatic reaction
Dianthus caryophyllus: cyanidin 3-O-glucoside 5-O-glucosyltransferase (acyl-glucose) (EC 2.4.1.299).
  - forward direction; recombinant; pH 6, 30 °C; concentration(Cyanidin 3-O-beta-D-glucoside) 0.0002 M, concentration(unknown compound) 0.00484 to 0.0061 mg/ml, Km(1-O-Feruloyl-beta-D-glucose) 0.0002131 ± 3.64e-05 M, kcat/Km(1-O-Feruloyl-beta-D-glucose) 1900 M^-1 s^-1, kcat 0.39 ± 0.1 s^-1, concentration(1-O-Feruloyl-beta-D-glucose) 2e-05 to 8e-05 M

Reaction: Cyanidin 3-O-beta-D-glucoside + 1-O-Feruloyl-beta-D-glucose <-> Ferulate + Cyanin (SABIO-RK)
MetaNetX Reaction: MNXR172255